Reaction: Phosphatidic acid (homo sapiens) + ADP = ATP + Diacylglycerol (homo sapiens)
Not balanced or not checked.

The same reaction in each source database:
- BiGG: ADP C10H12N5O10P2 + H+ + Phosphatidic acid (homo sapiens) = ATP C10H12N5O13P3 + Diacylglycerol (homo sapiens)

Names: Diacylglycerol phosphate kinase (homo sapiens)

Source identifiers: BiGG DAGK_hs, BiGG DAGKn_hs
MetaNetX MNXR97113
